One subsystem of OptFlux repository model iVS941, a genome-scale metabolic model of Methanosarcina acetivorans C2A: 10 reactions and 20 genes.
The model file names no subsystems; reactions are grouped by the subsystem or pathway that their identifiers have in BiGG, VMH, KEGG or MetaCyc, so a group may be only a fragment of its pathway.

- L Glutamine + 5 [ 5 phospho 1 deoxyribulos 1 ylamino methylideneamino] 1 5 phosphoribosyl imidazole 4 carboxamide => 5 Amino 1 5 Phospho D ribosyl imidazole 4 carboxamide + D erythro 1 Imidazol 4 yl glycerol 3 phosphate + L Glutamate + H in the cytosol. Imidazole glycerol 3 phosphate synthase (EC 2.4.2.-, 4.1.3.-, 4.3.2.), encoded by hisF [MA0541] and hisH [MA0913].
- D erythro 1 Imidazol 4 yl glycerol 3 phosphate => H2O + 3 Imidazol 4 yl 2 oxopropyl phosphate in the cytosol. imidazoleglycerol phosphate dehydratase (EC 4.2.1.19), encoded by hisB [MA0219].
- L Glutamate + 3 Imidazol 4 yl 2 oxopropyl phosphate => 2 Oxoglutarate + L Histidinol phosphate in the cytosol. histidinol phosphate transaminase (EC 2.6.1.9), encoded by hisC [MA0118] or cobD [MA0942].
- H2O + L Histidinol phosphate => L Histidinol + Phosphate in the cytosol. histidinol phosphatase (EC 3.1.3.15), encoded by hisB [MA0219].
- H2O + L Histidinol + 2 NAD+ => 3 H + L Histidine + 2 Nicotinamide adenine dinucleotide reduced in the cytosol. histidinol dehydrogenase (EC 1.1.1.23), encoded by hisD [MA3201].
- L Histidine + S Adenosyl L methionine <=> N pi Methyl L histidine + S Adenosyl L homocysteine in the cytosol. S adenosyl L methionine L histidine N methyltransferase, encoded by MA_RS01575 [MA0297] or MA_RS01605 [MA0303] or MA_RS03765 [MA0719] or MA_RS06685 [MA1288] or MA_RS06835 [MA1319] or MA_RS11175 [MA2152] or MA_RS12100 [MA2333] or MA_RS12500 [MA2408] or MA_RS19055 [MA3655] or MA_RS22720 [MA4347].
- ATP + alpha D Ribose 5 phosphate <=> AMP + H + 5 Phospho alpha D ribose 1 diphosphate in the cytosol. phosphoribosylpyrophosphate synthetase (EC 2.7.6.1), encoded by MA_RS06075 [MA1167].
- ATP + 5 Phospho alpha D ribose 1 diphosphate => Diphosphate + 1 5 Phosphoribosyl ATP in the cytosol. ATP phosphoribosyltransferase (EC 2.4.2.17), encoded by hisG [MA0217].
- H2O + 1 5 Phosphoribosyl ATP => H + Diphosphate + 1 5 Phosphoribosyl AMP in the cytosol. phosphoribosyl ATP pyrophosphatase (EC 3.6.1.31), encoded by hisE [MA1392].
- H2O + 1 5 Phosphoribosyl AMP => 1 5 Phosphoribosyl 5 [ 5 phosphoribosylamino methylideneamino]imidazole 4 carboxamide in the cytosol. phosphoribosyl AMP cyclohydrolase (EC 3.5.4.19), encoded by hisI [MA0908].

Subsystem: Histidine metabolism